First generation TKI-resistant EGFR mutation
KEGG variant 1956v3, Homo sapiens
Type: 
Gene: EGFR  epidermal growth factor receptor

## Variations
- mutation T790M; ClinVar: 16613; dbSNP: rs121434569
- exon 19 deletion; ClinVar: 177620; dbSNP: rs727504233

## Networks
- ERK signaling (nt06210)
- PI3K signaling (nt06214)
- Calcium signaling (nt06220)
- Non-small cell lung cancer (nt06266)
- Mutation-activated EGFR to RAS-ERK signaling pathway (N00014)
- Mutation-activated EGFR to PLCG-ERK signaling pathway (N00024)
- Mutation-activated EGFR to PI3K signaling pathway (N00036)
- Third-generation tyrosine kinase inhibitor to EGFR mutation (N10006)

## Diseases
- Non-small cell lung cancer (H00014)

## Drugs that target it
- Aumolertinib (DG03209): D12258 D12259
- Lazertinib (DG03205): D11980 D12245
- Osimertinib: D10766<JP/US>

## References
- Sullivan I and Planchard D. Next-Generation EGFR Tyrosine Kinase Inhibitors for Treating EGFR-Mutant Lung Cancer beyond First Line. Front Med (Lausanne) 3:76 (2016) doi:10.3389/fmed.2016.00076
